Reactions and enzymes of one metabolic pathway
-  (EC 2.3.1): 1-O-(4-coumaroyl)-beta-D-glucose + meso-tartrate = trans-coutarate + D-glucopyranose
   note: natural substrates
   ids: MetaCyc RXN-15359
-  (EC 2.3.1): trans-coutarate + acetyl-CoA = 2-O-acetyl-3-O-trans-coutarate + coenzyme A
   note: natural substrates
   ids: MetaCyc RXN-15360
Gene names in square brackets are Swiss-Prot proteins with that EC number.

Pathway: 2-O-acetyl-3-O-trans-coutarate biosynthesis (MetaCyc pathway; reactions matched in BKMS-react)